Pentose phosphate pathway (KEGG pathway; reactions matched in BKMS-react)

1. 6-phospho-D-glucono-1,5-lactone + H2O = 6-phospho-D-gluconate
   enzyme: 6-phosphogluconolactonase (EC 3.1.1.31) [Homo sapiens PGLS, H6PD; Mus musculus Pgls, H6pd; Saccharomyces cerevisiae S288C SOL3, SOL4; Escherichia coli K-12 pgl; Arabidopsis thaliana PGL1, PGL2, PGL3, PGL4, PGL5; Bacillus subtilis subsp. subtilis str. 168 pgl]
   note: natural substrates
   ids: KEGG R02035; MetaCyc 6PGLUCONOLACT-RXN; SABIO-RK 109; BRENDA BR10654
2. alpha-D-glucose 6-phosphate = beta-D-glucose 6-phosphate
   enzyme: glucose-6-phosphate 1-epimerase (EC 5.1.3.15) [Saccharomyces cerevisiae S288C YMR099C; Escherichia coli K-12 yeaD]; Aldose 1-epimerase (EC 5.1.3.3) [Homo sapiens GALM; Mus musculus Galm; Saccharomyces cerevisiae S288C GAL10; Escherichia coli K-12 galM; Bacillus subtilis subsp. subtilis str. 168 galM]; glucose-6-phosphate isomerase (EC 5.3.1.9) [Homo sapiens GPI; Mus musculus Gpi; Saccharomyces cerevisiae S288C PGI1; Escherichia coli K-12 pgi; Arabidopsis thaliana PGI1, PGIC; Bacillus subtilis subsp. subtilis str. 168 pgi]
   note: natural substrates
   ids: KEGG R02739; MetaCyc GLUCOSE-6-PHOSPHATE-1-EPIMERASE-RXN; SABIO-RK 13; BRENDA BR190
3. alpha-D-glucose 6-phosphate = beta-D-fructofuranose 6-phosphate
   enzyme: glucose-6-phosphate isomerase (EC 5.3.1.9) [Homo sapiens GPI; Mus musculus Gpi; Saccharomyces cerevisiae S288C PGI1; Escherichia coli K-12 pgi; Arabidopsis thaliana PGI1, PGIC; Bacillus subtilis subsp. subtilis str. 168 pgi]
   note: reversible; natural substrates
   ids: KEGG R02740; MetaCyc PGLUCISOM-RXN; BRENDA BR240
4. alpha-D-ribose 1-phosphate = D-ribose 5-phosphate
   enzyme: phosphoglucomutase (alpha-D-glucose-1,6-bisphosphate-dependent) (EC 5.4.2.2) [Homo sapiens PGM1, PGM2; Mus musculus Pgm1, Pgm2; Saccharomyces cerevisiae S288C PGM1, PGM2; Escherichia coli K-12 pgm; Arabidopsis thaliana At1g23190, At1g70730, PGMP; Bacillus subtilis subsp. subtilis str. 168 pgcA]; phosphopentomutase (EC 5.4.2.7) [Homo sapiens PGM2; Mus musculus Pgm2; Saccharomyces cerevisiae S288C PRM15; Escherichia coli K-12 deoB; Bacillus subtilis subsp. subtilis str. 168 drm]
   note: intermediate (see [CPD:C01151]); natural substrates
   ids: KEGG R01057; MetaCyc PPENTOMUT-RXN; SABIO-RK 13454; BRENDA BR23
5. alpha-D-Ribose 1-phosphate <=> D-Ribose 1,5-bisphosphate
   enzyme: no enzyme assigned
   note: unclear reaction; natural substrates
   ids: KEGG R06837
6. D-glucose + NAD+ = D-glucono-1,5-lactone + NADH + H+
   enzyme: glucose 1-dehydrogenase (NAD+) (EC 1.1.1.118); glucose 1-dehydrogenase (NADP+) (EC 1.1.1.119) [Homo sapiens DHDH; Mus musculus Dhdh]; aldose 1-dehydrogenase (NAD+) (EC 1.1.1.121); D-xylose 1-dehydrogenase (NADP+, D-xylono-1,5-lactone-forming) (EC 1.1.1.179) [Homo sapiens DHDH; Mus musculus Dhdh]; scyllo-inositol 2-dehydrogenase (NAD+) (EC 1.1.1.370) [Bacillus subtilis subsp. subtilis str. 168 iolX]; glucose 1-dehydrogenase [NAD(P)+] (EC 1.1.1.47) [Homo sapiens H6PD; Mus musculus H6pd; Escherichia coli K-12 ygfF; Bacillus subtilis subsp. subtilis str. 168 ycdF, gdh]
   note: NADP+ (see R01521); natural substrates
   ids: KEGG R00300,R01520; MetaCyc GLUCOSE-1-DEHYDROGENASE-NAD+-RXN,GLUCOSE-1-DEHYDROGENASE-RXN_WOP; SABIO-RK 1689,19; BRENDA BR29183,BS355809
7. D-glucose + NADP+ = D-glucono-1,5-lactone + NADPH + H+
   enzyme: glucose 1-dehydrogenase (NADP+) (EC 1.1.1.119) [Homo sapiens DHDH; Mus musculus Dhdh]; D-xylose 1-dehydrogenase (NADP+, D-xylono-1,5-lactone-forming) (EC 1.1.1.179) [Homo sapiens DHDH; Mus musculus Dhdh]; aldose 1-dehydrogenase [NAD(P)+] (EC 1.1.1.359); glucose/galactose 1-dehydrogenase (EC 1.1.1.360); D-xylose 1-dehydrogenase (NADP+, D-xylono-1,4-lactone-forming) (EC 1.1.1.424); glucose 1-dehydrogenase [NAD(P)+] (EC 1.1.1.47) [Homo sapiens H6PD; Mus musculus H6pd; Escherichia coli K-12 ygfF; Bacillus subtilis subsp. subtilis str. 168 ycdF, gdh]; trans-1,2-dihydrobenzene-1,2-diol dehydrogenase (EC 1.3.1.20) [Homo sapiens AKR1C1, AKR1C2, DHDH; Mus musculus Dhdh]
   note: NAD+ (see R01520); natural substrates
   ids: KEGG R01521,R07147; MetaCyc GLUCOSE-1-DEHYDROGENASE-NADP+-RXN,GLUCOSE-1-DEHYDROGENASE-RXN; SABIO-RK 1690,7782; BRENDA BR29184,BS355808
8. D-glucose + ubiquinone = D-glucono-1,5-lactone + ubiquinol
   enzyme: glucose 1-dehydrogenase (PQQ, quinone) (EC 1.1.5.2) [Escherichia coli K-12 gcd]; glucose 1-dehydrogenase (FAD, quinone) (EC 1.1.5.9)
   note: natural substrates
   ids: KEGG R06620; MetaCyc RXN0-6373; BRENDA BR47599,BS370875,BS439425
9. D-glucose + a quinone = D-glucono-1,5-lactone + a quinol
   enzyme: glucose oxidase (EC 1.1.3.4); glucose 1-dehydrogenase (FAD, quinone) (EC 1.1.5.9)
   note: natural substrates
   ids: KEGG R00305; BRENDA BR50559,BS257636,BS426202
10. beta-D-glucose + O2 = D-glucono-1,5-lactone + H2O2
   enzyme: N-acylhexosamine oxidase (EC 1.1.3.29); glucose oxidase (EC 1.1.3.4); hexose oxidase (EC 1.1.3.5)
   note: natural substrates
   ids: KEGG R01522; MetaCyc GLUCOSE-OXIDASE-RXN,RXN-17229; SABIO-RK 1691; BRENDA BR29363,BR49532,BS257637
11. sedoheptulose 7-phosphate + D-glyceraldehyde 3-phosphate = D-ribose 5-phosphate + D-xylulose 5-phosphate
   enzyme: transketolase (EC 2.2.1.1) [Homo sapiens TKTL1, TKTL2, TKT; Mus musculus Tktl1, Tktl2, Tkt; Saccharomyces cerevisiae S288C TKL1, TKL2; Escherichia coli K-12 tktA, tktB; Arabidopsis thaliana TKL-1, TKL-2; Bacillus subtilis subsp. subtilis str. 168 tkt]; formaldehyde transketolase (EC 2.2.1.3)
   note: TPP-dependent enzyme (see R06863+R06861); natural substrates
   ids: KEGG R01641; MetaCyc 1TRANSKETO-RXN; BRENDA BR43957,BS320211
12. sedoheptulose 7-phosphate + D-glyceraldehyde 3-phosphate = D-erythrose 4-phosphate + D-fructose 6-phosphate
   enzyme: transketolase (EC 2.2.1.1) [Homo sapiens TKTL1, TKTL2, TKT; Mus musculus Tktl1, Tktl2, Tkt; Saccharomyces cerevisiae S288C TKL1, TKL2; Escherichia coli K-12 tktA, tktB; Arabidopsis thaliana TKL-1, TKL-2; Bacillus subtilis subsp. subtilis str. 168 tkt]; transaldolase (EC 2.2.1.2) [Homo sapiens TALDO1; Mus musculus Taldo1; Saccharomyces cerevisiae S288C TAL1, NQM1; Escherichia coli K-12 talA, talB; Bacillus subtilis subsp. subtilis str. 168 tal]
   note: natural substrates
   ids: KEGG R01827,R08575; MetaCyc TRANSALDOL-RXN; SABIO-RK 8744; BRENDA BR43958,BS409136
13. ATP + D-ribose = ADP + D-ribose 5-phosphate
   enzyme: ribokinase (EC 2.7.1.15) [Homo sapiens RBKS; Mus musculus Rbks; Saccharomyces cerevisiae S288C RBK1; Escherichia coli K-12 rbsK; Arabidopsis thaliana RBSK; Bacillus subtilis subsp. subtilis str. 168 ccrZ, rbsK]
   note: natural substrates
   ids: KEGG R01051; MetaCyc RIBOKIN-RXN; BRENDA BR47755
14. 2-amino-2-deoxy-D-gluconate = 2-dehydro-3-deoxy-D-gluconate + NH3
   enzyme: glucosaminate ammonia-lyase (EC 4.3.1.9)
   note: PLP-dependent enzyme (see R10773+R10774+R10775); natural substrates
   ids: KEGG R01544; MetaCyc 4.3.1.21-RXN; SABIO-RK 1708; BRENDA BR48006
15. ATP + alpha-D-ribose 1,5-bisphosphate = ADP + 5-phospho-alpha-D-ribose 1-diphosphate
   enzyme: ribose 1,5-bisphosphate phosphokinase (EC 2.7.4.23) [Escherichia coli K-12 phnN]
   note: natural substrates
   ids: KEGG R06836; MetaCyc RXN0-1401; BRENDA BR48750,BS384244
16. D-arabino-hex-3-ulose 6-phosphate = D-ribulose 5-phosphate + formaldehyde
   enzyme: 3-hexulose-6-phosphate synthase (EC 4.1.2.43) [Bacillus subtilis subsp. subtilis str. 168 hxlA]
   note: natural substrates
   ids: KEGG R05338; MetaCyc R10-RXN; SABIO-RK 561; BRENDA BR48972
17. ATP + 2-deoxy-D-ribose = ADP + 2-deoxy-D-ribose 5-phosphate
   enzyme: ribokinase (EC 2.7.1.15) [Homo sapiens RBKS; Mus musculus Rbks; Saccharomyces cerevisiae S288C RBK1; Escherichia coli K-12 rbsK; Arabidopsis thaliana RBSK; Bacillus subtilis subsp. subtilis str. 168 ccrZ, rbsK]; deoxyribokinase (EC 2.7.1.229) [Bacillus subtilis subsp. subtilis str. 168 ccrZ]
   note: natural substrates
   ids: KEGG R02750; MetaCyc RXN-14223; SABIO-RK 375; BRENDA BR52926
18. Deoxyribose 1-phosphate = Deoxyribose 5-phosphate
   enzyme: phosphoglucomutase (alpha-D-glucose-1,6-bisphosphate-dependent) (EC 5.4.2.2) [Homo sapiens PGM1, PGM2; Mus musculus Pgm1, Pgm2; Saccharomyces cerevisiae S288C PGM1, PGM2; Escherichia coli K-12 pgm; Arabidopsis thaliana At1g23190, At1g70730, PGMP; Bacillus subtilis subsp. subtilis str. 168 pgcA]; phosphopentomutase (EC 5.4.2.7) [Homo sapiens PGM2; Mus musculus Pgm2; Saccharomyces cerevisiae S288C PRM15; Escherichia coli K-12 deoB; Bacillus subtilis subsp. subtilis str. 168 drm]; phosphomannomutase (EC 5.4.2.8) [Homo sapiens PMM1, PMM2; Mus musculus Pmm1, Pmm2; Saccharomyces cerevisiae S288C SEC53; Escherichia coli K-12 manB; Arabidopsis thaliana PMM]
   note: intermediate (see [CPD:C04175]); natural substrates
   ids: KEGG R02749; MetaCyc D-PPENTOMUT-RXN; SABIO-RK 87; BRENDA BS1184
19. D-Glyceraldehyde + H2O + Oxidized ferredoxin <=> D-Glycerate + H+ + Reduced ferredoxin
   enzyme: aldehyde ferredoxin oxidoreductase (EC 1.2.7.5)
   note: natural substrates, protein
   ids: KEGG R08571
20. 6-phospho-D-gluconate + NADP+ = 6-phospho-2-dehydro-D-gluconate + NADPH + H+
   enzyme: phosphogluconate 2-dehydrogenase (EC 1.1.1.43)
   note: NAD+ (see R02032); natural substrates
   ids: KEGG R02034; MetaCyc 1.1.1.43-RXN; SABIO-RK 490; BRENDA BR29306
21. 6-phospho-D-gluconate + NAD+ = 6-phospho-2-dehydro-D-gluconate + NADH + H+
   enzyme: phosphogluconate 2-dehydrogenase (EC 1.1.1.43)
   note: NADP+ (see R02034); natural substrates
   ids: KEGG R02032; MetaCyc 1.1.1.43-RXN_WOP; SABIO-RK 567; BRENDA BR29306_WOP
22. 6-phospho-D-gluconate + NADP+ = D-ribulose 5-phosphate + CO2 + NADPH + H+
   enzyme: phosphogluconate dehydrogenase [NAD(P)+-dependent, decarboxylating] (EC 1.1.1.351); phosphogluconate dehydrogenase (NADP+-dependent, decarboxylating) (EC 1.1.1.44) [Homo sapiens PGD; Mus musculus Pgd; Saccharomyces cerevisiae S288C GND1, GND2; Escherichia coli K-12 gnd; Arabidopsis thaliana PGD1, PGD2, PGD3; Bacillus subtilis subsp. subtilis str. 168 gndA]
   note: NAD+ (see R10221); natural substrates
   ids: KEGG R01528; MetaCyc 6PGLUCONDEHYDROG-RXN,RXN-9952; SABIO-RK 108; BRENDA BR29307
23. 6-phospho-D-gluconate = 2-dehydro-3-deoxy-6-phospho-D-gluconate + H2O
   enzyme: phosphogluconate dehydratase (EC 4.2.1.12) [Escherichia coli K-12 edd]
   note: natural substrates
   ids: KEGG R02036; MetaCyc PGLUCONDEHYDRAT-RXN; BRENDA BR3385
24. beta-D-glucose 6-phosphate + NADP+ = D-glucono-1,5-lactone 6-phosphate + NADPH
   enzyme: glucose-6-phosphate dehydrogenase [NAD(P)+] (EC 1.1.1.363) [Homo sapiens H6PD; Mus musculus H6pd]; glucose 1-dehydrogenase [NAD(P)+] (EC 1.1.1.47) [Homo sapiens H6PD; Mus musculus H6pd; Escherichia coli K-12 ygfF; Bacillus subtilis subsp. subtilis str. 168 ycdF, gdh]; glucose-6-phosphate dehydrogenase (NADP+) (EC 1.1.1.49) [Homo sapiens G6PD; Mus musculus G6pdx, G6pd2; Saccharomyces cerevisiae S288C ZWF1; Escherichia coli K-12 zwf; Arabidopsis thaliana G6PD1, G6PD2, G6PD3, G6PD5, G6PD6; Bacillus subtilis subsp. subtilis str. 168 zwf]
   note: irreversible; natural substrates
   ids: KEGG R02736; SABIO-RK 18; BRENDA BS355829,BS355830
25. ATP + beta-D-fructofuranose 6-phosphate = ADP + beta-D-fructofuranose 1,6-bisphosphate
   enzyme: 6-phosphofructo-2-kinase (EC 2.7.1.105) [Homo sapiens PFKFB1, PFKFB2, PFKFB3, PFKFB4; Mus musculus Pfkfb1, Pfkfb2, Pfkfb4; Saccharomyces cerevisiae S288C PFK26, PFK27, YLR345W; Arabidopsis thaliana FKFBP]; 6-phosphofructokinase (EC 2.7.1.11) [Homo sapiens PFKL, PFKM, PFKP; Mus musculus Pfkl, Pfkm, Pfkp; Saccharomyces cerevisiae S288C PFK1, PFK2; Escherichia coli K-12 pfkA, pfkB; Arabidopsis thaliana PFK1, PFK2, PFK3, PFK4, PFK5, PFK6, PFK7; Bacillus subtilis subsp. subtilis str. 168 pfkA]; tagatose-6-phosphate kinase (EC 2.7.1.144); ADP-specific phosphofructokinase (EC 2.7.1.146)
   note: natural substrates
   ids: KEGG R00756,R04779; MetaCyc 6PFRUCTPHOS-RXN; SABIO-RK 1113,12923,2; BRENDA BR47724,BS357047
26. D-Ribose 5-phosphate = D-ribulose 5-phosphate
   enzyme: ribose-5-phosphate isomerase (EC 5.3.1.6) [Homo sapiens RPIA; Mus musculus Rpia; Saccharomyces cerevisiae S288C RKI1; Escherichia coli K-12 rpiA, rpiB; Arabidopsis thaliana RPI1, RPI2, RPI3, RPI4]
   note: natural substrates
   ids: KEGG R01056; MetaCyc RIB5PISOM-RXN; BRENDA BR237
27. ATP + D-ribose 5-phosphate = AMP + 5-phospho-alpha-D-ribose 1-diphosphate
   enzyme: ribose-phosphate diphosphokinase (EC 2.7.6.1) [Homo sapiens PRPS1, PRPS2, PRPS1L1; Mus musculus Prps1, Prps2; Saccharomyces cerevisiae S288C PRS1, PRS2, PRS3, PRS4, PRS5; Escherichia coli K-12 prs; Arabidopsis thaliana PRS1, PRS2, PRS3, PRS4, PRS5; Bacillus subtilis subsp. subtilis str. 168 prs]
   note: natural substrates
   ids: KEGG R01049; MetaCyc PRPPSYN-RXN; BRENDA BR47854
28. D-glucono-1,5-lactone + H2O = D-gluconate
   enzyme: gluconolactonase (EC 3.1.1.17) [Homo sapiens RGN; Mus musculus Rgn]; dihydrocoumarin hydrolase (EC 3.1.1.35)
   note: natural substrates
   ids: KEGG R01519; MetaCyc GLUCONOLACT-RXN; BRENDA BR10647
29. D-Xylulose 5-phosphate + phosphate = acetyl phosphate + D-glyceraldehyde 3-phosphate + H2O
   enzyme: fructose-6-phosphate phosphoketolase (EC 4.1.2.22); phosphoketolase (EC 4.1.2.9)
   note: natural substrates
   ids: KEGG R01621; MetaCyc PHOSPHOKETOLASE-RXN; SABIO-RK 112; BRENDA BR6437
30. D-xylulose 5-phosphate + D-erythrose 4-phosphate = D-fructose 6-phosphate + D-glyceraldehyde 3-phosphate
   enzyme: transketolase (EC 2.2.1.1) [Homo sapiens TKTL1, TKTL2, TKT; Mus musculus Tktl1, Tktl2, Tkt; Saccharomyces cerevisiae S288C TKL1, TKL2; Escherichia coli K-12 tktA, tktB; Arabidopsis thaliana TKL-1, TKL-2; Bacillus subtilis subsp. subtilis str. 168 tkt]; formaldehyde transketolase (EC 2.2.1.3)
   note: natural substrates
   ids: KEGG R01067,R01830; MetaCyc 2TRANSKETO-RXN; SABIO-RK 1337; BRENDA BS320170,BS320221,BS434641
31. ADP + D-fructose 6-phosphate = AMP + D-fructose 1,6-bisphosphate
   enzyme: 6-phosphofructokinase (EC 2.7.1.11) [Homo sapiens PFKL, PFKM, PFKP; Mus musculus Pfkl, Pfkm, Pfkp; Saccharomyces cerevisiae S288C PFK1, PFK2; Escherichia coli K-12 pfkA, pfkB; Arabidopsis thaliana PFK1, PFK2, PFK3, PFK4, PFK5, PFK6, PFK7; Bacillus subtilis subsp. subtilis str. 168 pfkA]; ADP-specific phosphofructokinase (EC 2.7.1.146)
   note: natural substrates
   ids: KEGG R05805,R09084; MetaCyc R302-RXN; BRENDA BR37044
32. diphosphate + D-fructose 6-phosphate = phosphate + D-fructose 1,6-bisphosphate
   enzyme: diphosphate-fructose-6-phosphate 1-phosphotransferase (EC 2.7.1.90) [Arabidopsis thaliana PFP-BETA1, PFP-BETA2]
   note: natural substrates
   ids: KEGG R00764,R02073; MetaCyc 2.7.1.90-RXN; SABIO-RK 1119,14403,32; BRENDA BR47815
33. ATP + 2-dehydro-3-deoxy-D-gluconate = ADP + 2-dehydro-3-deoxy-6-phospho-D-gluconate
   enzyme: 2-dehydro-3-deoxyglucono/galactono-kinase (EC 2.7.1.178); 2-dehydro-3-deoxygluconokinase (EC 2.7.1.45) [Escherichia coli K-12 kdgK; Bacillus subtilis subsp. subtilis str. 168 kdgK]; dehydrogluconokinase (EC 2.7.1.13)
   note: natural substrates
   ids: KEGG R01541; MetaCyc DEOXYGLUCONOKIN-RXN; SABIO-RK 1705; BRENDA BR47415
34. 2-dehydro-3-deoxy-D-gluconate = pyruvate + D-glyceraldehyde
   enzyme: 2-dehydro-3-deoxy-phosphogluconate aldolase (EC 4.1.2.14) [Escherichia coli K-12 eda; Bacillus subtilis subsp. subtilis str. 168 kdgA]; 2-dehydro-3-deoxyglucarate aldolase (EC 4.1.2.20) [Escherichia coli K-12 garL]; 2-dehydro-3-deoxy-D-gluconate aldolase (EC 4.1.2.51) [Escherichia coli K-12 yagE]; 2-dehydro-3-deoxy-phosphogluconate/2-dehydro-3-deoxy-6-phosphogalactonate aldolase (EC 4.1.2.55)
   note: natural substrates
   ids: KEGG R08570; MetaCyc DHDOGALDOL-RXN; SABIO-RK 13633,7075,7705; BRENDA BR50471,BS416127,BS421265
35. D-ribulose 5-phosphate = D-xylulose 5-phosphate
   enzyme: ribulose-phosphate 3-epimerase (EC 5.1.3.1) [Homo sapiens RPEL1, RPE; Mus musculus Rpe; Saccharomyces cerevisiae S288C RPE1; Escherichia coli K-12 rpe; Arabidopsis thaliana RPE; Bacillus subtilis subsp. subtilis str. 168 rpe]; D-erythrulose 4-phosphate isomerase (EC 5.3.1.34)
   note: natural substrates
   ids: KEGG R01529; MetaCyc RIBULP3EPIM-RXN; SABIO-RK 62; BRENDA BR184
36. 2-deoxy-D-ribose 5-phosphate = D-glyceraldehyde 3-phosphate + acetaldehyde
   enzyme: deoxyribose-phosphate aldolase (EC 4.1.2.4) [Homo sapiens DERA; Mus musculus Dera; Escherichia coli K-12 deoC; Bacillus subtilis subsp. subtilis str. 168 deoC]
   note: natural substrates
   ids: KEGG R01066; MetaCyc DEOXYRIBOSE-P-ALD-RXN; SABIO-RK 64; BRENDA BR371
37. ATP + D-glycerate = ADP + 2-phospho-D-glycerate
   enzyme: glycerate 2-kinase (EC 2.7.1.165) [Escherichia coli K-12 garK]
   note: natural substrates
   ids: KEGG R08572; MetaCyc GKI-RXN; SABIO-RK 11393; BRENDA BR48991
38. 2-dehydro-3-deoxy-6-phospho-D-gluconate = pyruvate + D-glyceraldehyde 3-phosphate
   enzyme: 2-dehydro-3-deoxy-phosphogluconate aldolase (EC 4.1.2.14) [Escherichia coli K-12 eda; Bacillus subtilis subsp. subtilis str. 168 kdgA]; 2-dehydro-3-deoxyglucarate aldolase (EC 4.1.2.20) [Escherichia coli K-12 garL]; 2-dehydro-3-deoxy-D-gluconate aldolase (EC 4.1.2.51) [Escherichia coli K-12 yagE]; 2-dehydro-3-deoxy-phosphogluconate/2-dehydro-3-deoxy-6-phosphogalactonate aldolase (EC 4.1.2.55)
   note: natural substrates
   ids: KEGG R05605; MetaCyc KDPGALDOL-RXN; BRENDA BR345,BS416125
39. D-gluconate + NADP+ = 2-dehydro-D-gluconate + NADPH + H+
   enzyme: gluconate 2-dehydrogenase (EC 1.1.1.215) [Escherichia coli K-12 ghrB; Bacillus subtilis subsp. subtilis str. 168 yvcT]; 2,5-didehydrogluconate reductase (2-dehydro-L-gulonate-forming) (EC 1.1.1.346) [Escherichia coli K-12 dkgA, dkgB]; phosphogluconate 2-dehydrogenase (EC 1.1.1.43); hydroxypyruvate reductase (EC 1.1.1.81) [Homo sapiens GRHPR; Mus musculus Grhpr; Saccharomyces cerevisiae S288C GOR1; Escherichia coli K-12 ghrA, ghrB; Arabidopsis thaliana HPR2, HPR3]
   note: natural substrates
   ids: KEGG R01739; MetaCyc 1.1.1.215-RXN; SABIO-RK 1847; BRENDA BR29257
40. D-gluconate = 2-dehydro-3-deoxy-D-gluconate + H2O
   enzyme: gluconate/galactonate dehydratase (EC 4.2.1.140); gluconate dehydratase (EC 4.2.1.39); xylonate dehydratase (EC 4.2.1.82) [Escherichia coli K-12 yagF, yjhG]; dihydroxy-acid dehydratase (EC 4.2.1.9) [Saccharomyces cerevisiae S288C ILV3; Escherichia coli K-12 ilvD; Arabidopsis thaliana DHAD; Bacillus subtilis subsp. subtilis str. 168 ilvD]
   note: natural substrates
   ids: KEGG R01538; MetaCyc GLUCONATE-DEHYDRATASE-RXN; SABIO-RK 1703; BRENDA BR418
41. ATP + D-gluconate = ADP + 6-phospho-D-gluconate
   enzyme: gluconokinase (EC 2.7.1.12) [Homo sapiens IDNK; Mus musculus Idnk; Saccharomyces cerevisiae S288C YDR248C; Escherichia coli K-12 gntK, idnK; Arabidopsis thaliana At2g16790; Bacillus subtilis subsp. subtilis str. 168 gntK]
   note: natural substrates
   ids: KEGG R01737; MetaCyc GLUCONOKIN-RXN; SABIO-RK 1845; BRENDA BR47733
42. D-gluconate + FAD = 2-dehydro-D-gluconate + FADH2
   enzyme: gluconate 2-dehydrogenase (acceptor) (EC 1.1.99.3)
   note: natural substrates
   ids: KEGG R01741; MetaCyc RXN-14204; BRENDA BS370913
43. D-glyceraldehyde 3-phosphate + NADP+ + H2O = 3-phospho-D-glycerate + NADPH + H+
   enzyme: D-glyceraldehyde dehydrogenase (NADP+) (EC 1.2.1.89); glyceraldehyde-3-phosphate dehydrogenase (NADP+) (EC 1.2.1.9) [Arabidopsis thaliana ALDH11A3]; glyceraldehyde-3-phosphate dehydrogenase [NAD(P)+] (EC 1.2.1.90)
   note: natural substrates
   ids: KEGG R01058; MetaCyc 1.2.1.9-RXN,RXN-15754; SABIO-RK 10272,1334,9114; BRENDA BR29425,BS397079,BS451464
44. D-fructose 1,6-bisphosphate + H2O = D-fructose 6-phosphate + phosphate
   enzyme: fructose-bisphosphatase (EC 3.1.3.11) [Homo sapiens FBP1, FBP2; Mus musculus Fbp1, Fbp2; Saccharomyces cerevisiae S288C FBP1; Escherichia coli K-12 fbp, yggF, glpX; Arabidopsis thaliana CFBP1, CYFBP; Bacillus subtilis subsp. subtilis str. 168 fbp, glpX]; N-acylneuraminate-9-phosphatase (EC 3.1.3.29) [Homo sapiens NANP; Mus musculus Nanp]; sedoheptulose-bisphosphatase (EC 3.1.3.37) [Saccharomyces cerevisiae S288C SHB17; Arabidopsis thaliana At3g55800]; 3'(2'),5'-bisphosphate nucleotidase (EC 3.1.3.7) [Homo sapiens BPNT1, BPNT2; Mus musculus Bpnt1, Bpnt2; Saccharomyces cerevisiae S288C MET22; Escherichia coli K-12 cysQ; Arabidopsis thaliana SAL1, SAL2, SAL3, SAL4, AHL, At4g05090; Bacillus subtilis subsp. subtilis str. 168 nrnA]
   note: natural substrates
   ids: KEGG R00762,R04780; MetaCyc F16BDEPHOS-RXN; SABIO-RK 10378,1117; BRENDA BR19198
45. D-fructose 1,6-bisphosphate = glycerone phosphate + D-glyceraldehyde 3-phosphate
   enzyme: fructose-bisphosphate aldolase (EC 4.1.2.13) [Homo sapiens ALDOA, ALDOB, ALDOC; Mus musculus Aldoa, Aldob, Aldoc; Saccharomyces cerevisiae S288C FBA1; Escherichia coli K-12 fbaB, fbaA; Arabidopsis thaliana FBA4, FBA5, FBA6, FBA7, FBA8, FBA1, FBA2, FBA3; Bacillus subtilis subsp. subtilis str. 168 fbaA]; tagatose-bisphosphate aldolase (EC 4.1.2.40) [Escherichia coli K-12 gatY, kbaY]
   note: natural substrates
   ids: KEGG R01068,R01070; MetaCyc F16ALDOLASE-RXN; SABIO-RK 1338,3; BRENDA BR344,BS398846
46. ATP + 2-dehydro-D-gluconate = ADP + 6-phospho-2-dehydro-D-gluconate
   enzyme: dehydrogluconokinase (EC 2.7.1.13); 2-dehydro-3-deoxygluconokinase (EC 2.7.1.45) [Escherichia coli K-12 kdgK; Bacillus subtilis subsp. subtilis str. 168 kdgK]
   note: natural substrates
   ids: KEGG R02658; MetaCyc DEHYDOGLUCONOKINASE-RXN; SABIO-RK 2554; BRENDA BR47742
Gene names in square brackets are Swiss-Prot proteins with that EC number.